Synthetic Pathway for the Synthesis of Bodipy Probes
Smartphone-Assisted Sensing of Trinitrotoluene by Optical Array. Rossella Santonocito, et al. ACS Omega. 2022 Oct 25;7(42):37122-37132. PMC9609071, SF1

Reagents and conditions: (a) 2-Pyridinecarboxaldehyde, TFA, DDQ, Et3N, BF3(OEt)2, CH2Cl2, r.t.; (b) 3-Pyridinecarboxaldehyde, TFA, DDQ, Et3N, BF3(OEt)2, CH2Cl2, r.t.; (c) 4-Pyridinecarboxaldehyde, TFA, DDQ, Et3N, BF3(OEt)2, CH2Cl2, r.t.; (d) Iodoethane, CH3CN, 50°C.
